FAM226B (Homo sapiens): relations recorded in Comparative Toxicogenomics Database
Pathway Commons computed the links between genes from records about chemicals. Many just mean that two genes share a chemical or a treatment in the cited papers.

FAM226B has its expression controlled by NOG [PMID 27188386].
FAM226B is affected by Indeno[1,2,3-cd]pyrene [PMID 32251684]; acrylamide [PMID 32763439]; dorsomorphin [PMID 27188386]; entinostat [PMID 26272509, 27188386]; methotrexate [PMID 24449571]; panobinostat [PMID 26272509, 27188386]; phenylmercury acetate [PMID 27188386]; trichostatin A [PMID 26272509, 27188386]; valproic acid [PMID 23179753, 24383497, 26272509, 27188386, 28001369].